Reaction: (alpha-D-Glucosyl)2-(alpha-D-mannosyl)8-beta-D-mannosyl-diacetylchitobiosyl-L-asparagine (protein) (MNXM6531) [side 1] = (alpha-D-Glucosyl)2-(alpha-D-mannosyl)8-beta-D-mannosyl-diacetylchitobiosyl-L-asparagine (protein) (MNXM6531) [side 2]
Mass and charge balanced. Transport between compartments.
Compounds:
- (alpha-D-Glucosyl)2-(alpha-D-mannosyl)8-beta-D-mannosyl-diacetylchitobiosyl-L-asparagine (protein) (MNXM6531; biggM:g2m8masn)

The same reaction in each source database:
- BiGG: (alpha-D-Glucosyl)2-(alpha-D-mannosyl)8-beta-D-mannosyl-diacetylchitobiosyl-L-asparagine (protein) [Golgi] = (alpha-D-Glucosyl)2-(alpha-D-mannosyl)8-beta-D-mannosyl-diacetylchitobiosyl-L-asparagine (protein) [endoplasmic reticulum]

Names: G2m8masn transport from endoplasmic reticulum to Golgi apparatus

Source identifiers: BiGG G2M8MASNterg
MetaNetX MNXR99851
